Canonical Wnt signaling pathway ( Drosophila Wingless/Wnt signaling pathway Diagram )

Organism: Drosophila melanogaster
Source: INOH (Pathway Commons 12) MI0032982; GO: Wnt signaling pathway (GO:0016055)

Contains the pathways:
- Signaling with Wnt (Canonical) ( Drosophila Wingless/Wnt signaling pathway Diagram ) (followed by: ; ; )
- Wnt secretory pathway (Canonical) ( Drosophila Wingless/Wnt signaling pathway Diagram ) (followed by: ; ; )
- Signaling without Wnt (Canonical) ( Drosophila Wingless/Wnt signaling pathway Diagram )

Evidence (PubMed): 15473860

Steps in order:

Step 1: Binding
Inputs: ICAT + beta-catenin
Outputs: beta-catenin:Chibby {form 1}
Compartment: nucleus
Where:
  ICAT: family of Homo sapiens CTNNBIP1; Xenopus laevis ctnnbip1.L
  beta-catenin: family of Homo sapiens CTNNB1; Caenorhabditis elegans wrm-1; Drosophila melanogaster arm; Xenopus laevis ctnnb1.L
  beta-catenin:Chibby {form 1} = complex of ICAT, beta-catenin
Evidence (PubMed): 15473860, 10898789

Step 2: Binding
Inputs: beta-catenin + Chibby
Outputs: beta-catenin:Chibby {form 2}
Compartment: nucleus
Where:
  Chibby: any of CBY1
  beta-catenin:Chibby {form 2} = complex of Chibby, beta-catenin
Evidence (PubMed): 12712206, 15473860

Step 3: Translocation
Inputs: Arrow/LRP5/6 [endoplasmic reticulum]
Outputs: Arrow/LRP5/6 [integral component of plasma membrane]
Regulated by: Boca/Mesd [endoplasmic reticulum]
Where:
  Arrow/LRP5/6: family of Homo sapiens LRP6, LRP5; Drosophila melanogaster arr
  Boca/Mesd: family of Drosophila melanogaster boca
Evidence (PubMed): 12581524, 15473860, 12581525
Leads to: step 6, step 4

Step 4: Binding
Inputs: Kremen [integral component of plasma membrane] + Arrow/LRP5/6 [integral component of plasma membrane] + Dkk [extracellular]
Outputs: Dkk:Arrow/LRP5/6:Kremen [plasma membrane]
Where:
  Kremen: any of KREMEN1, KREMEN2
  Dkk: any of DKK4, DKK3, DKK1, DKK2
  Dkk:Arrow/LRP5/6:Kremen = complex of Arrow/LRP5/6, Dkk, Kremen
Evidence (PubMed): 12050670, 15473860
Leads to: step 5

Step 5: Translocation
Inputs: Arrow/LRP5/6 [integral component of plasma membrane]
Outputs: Arrow/LRP5/6 [endosome]
Evidence (PubMed): 12050670, 15473860

Step 6: Binding
Inputs: Wise (IMR_0001162) [extracellular] + Arrow/LRP5/6 [integral component of plasma membrane]
Outputs: Wise:Arrow/LRP5/6 {form 1} [plasma membrane]
Where:
  Wise:Arrow/LRP5/6 {form 1} = complex of Wise (IMR_0001162), Arrow/LRP5/6
Evidence (PubMed): 12900447, 15473860

Step 7: Activation
Inputs: NLK [cytosol]
Outputs: NLK [nucleus]
Regulated by: TAK1 [cytosol]
Where:
  NLK: family of Homo sapiens NLK; Caenorhabditis elegans lit-1
  TAK1: family of Homo sapiens MAP3K7; Caenorhabditis elegans mom-4
Evidence (PubMed): 12556497, 15473860, 10488343
Leads to: step 8

Step 8: Phosphorylation
Inputs: TCF
Outputs: TCF_p {phosphorylated}
Compartment: nucleus
Catalysed by: NLK
Where:
  TCF: family of Homo sapiens TCF7, LEF1, TCF7L2, TCF7L1; Caenorhabditis elegans pop-1; Drosophila melanogaster pan; Xenopus laevis tcf7l1.L
  TCF_p: family of Homo sapiens TCF7, LEF1, TCF7L2, TCF7L1; Caenorhabditis elegans pop-1; Drosophila melanogaster pan; Xenopus laevis tcf7l1.L
Evidence (PubMed): 12556497, 15473860, 10380924, 15066285, 10391247
Leads to: step 9

Step 9: Translocation
Inputs: TCF_p {phosphorylated} [nucleus]
Outputs: TCF_p {phosphorylated} [cytosol]
Regulated by: 14-3-3 [cytosol]
Where:
  14-3-3: family of Homo sapiens YWHAZ, YWHAE, YWHAH, YWHAQ, SFN, YWHAB, YWHAG; Caenorhabditis elegans par-5
Evidence (PubMed): 15473860, 15066285

Step 10: Binding
Inputs: HSPG [integral component of plasma membrane] + Wnt {palmitoylated} [extracellular]
Outputs: Wnt:HSPG [plasma membrane]
Where:
  HSPG: any of HSPG2, SDC3, SDC4, GPC1, GPC4, CD44, SDC1, AGRN, SDC2
  Wnt: family of Homo sapiens WNT10A, WNT1, WNT5B, WNT7A, WNT8A, WNT11, WNT10B, WNT7B, WNT4, WNT3A, WNT3, WNT9B, WNT9A, WNT8B, WNT2B, WNT2, WNT16, WNT5A, WNT6; Caenorhabditis elegans mom-2; Drosophila melanogaster wg
  Wnt:HSPG = complex of HSPG, Wnt {palmitoylated}
Evidence (PubMed): 10421371, 10978892, 15473860, 2158444

Step 11: Binding
Inputs: Wnt {palmitoylated} + WIF
Outputs: Wnt:WIF
Compartment: extracellular
Where:
  WIF: any of WIF1
  Wnt:WIF = complex of Wnt {palmitoylated}, WIF
Evidence (PubMed): 10201374, 15473860

Step 12: Binding
Inputs: SFRP + Wnt {palmitoylated}
Outputs: Wnt:SFRP
Compartment: extracellular
Where:
  SFRP: any of SFRP4, FRZB, SFRP2
  Wnt:SFRP = complex of SFRP, Wnt {palmitoylated}
Evidence (PubMed): 15473860, 9096311, 8824257

Participating genes (sub-pathways included) (14): Apc, Axn, Cul1, Roc1a, SkpA, arm, arr, boca, dsh, fz2, pan, por, slmb, wg
Xenopus laevis genes: apc.L, axin1.L, csnk1e.L, ctnnb1.L, ctnnbip1.L, frat2.S, tcf7l1.L, tle4.S
Homo sapiens genes: AGRN, APC, AXIN1, AXIN2, BCL9, BTRC, CBY1, CD44, CREBBP, CSNK1E, CTNNB1, CTNNBIP1, CUL1, DKK1, DKK2, DKK3, DKK4, DVL1, DVL1P1, DVL2, DVL3, EP300, FRAT1, FRAT2, FRZB, FZD1, FZD10, FZD2, FZD3, FZD4, FZD5, FZD6, FZD7, FZD8, FZD9, GPC1, GPC4, GSK3B, HSPG2, IGS_0000036, IGS_0000037, IMR_0001162, IMR_0100839, KREMEN1, KREMEN2, LEF1, LRP5, LRP6, MAP3K7, NLK, O16147, PYGO1, PYGO2, SDC1, SDC2, SDC3, SDC4, SFN, SFRP2, SFRP4, SKP1, SMAD4, SMARCA4, TCF7, TCF7L1, TCF7L2, TLE1, TLE2, TLE3, TLE4, WIF1, WNT1, WNT10A, WNT10B, WNT11, WNT16, WNT2, WNT2B, WNT3, WNT3A, WNT4, WNT5A, WNT5B, WNT6, WNT7A, WNT7B, WNT8A, WNT8B, WNT9A, WNT9B, YWHAB, YWHAE, YWHAG, YWHAH, YWHAQ, YWHAZ
Caenorhabditis elegans genes: apr-1, lit-1, mom-1, mom-2, mom-4, par-5, pop-1, unc-37, wrm-1